PTF1-L complex (Ptf1a, Tcf4, Rbpjl)
Rattus norvegicus, CORUM

Transcriptional activity of PTF1 complex is independent of Notch signaling, because Ptf1a occupies the NotchIC docking site on Rbpj and Rbpl. Since Rbpjl from rat was not available in the UniProt database at the time of annotation, the orthologous protein from mouse was used.

Functions: regulation of RNA biosynthetic process; regulation of transcription, DNA-templated; DNA binding; pancreas development; nucleus
Disease: Mutations in Ptf1a are associated with pancreatic and cerebellar agenesis.
Cell line: pancreas
Purification: electrophoretic mobility supershift assay
Reference: PMID 16354684

Subunits (3):
- Ptf1a (pancreas associated transcription factor 1a): Pancreas transcription factor 1 subunit alpha
- Rbpjl (recombination signal binding protein for immunoglobulin kappa J region-like): Recombining binding protein suppressor of hairless-like protein
- Tcf4 (transcription factor 4): Transcription factor 4
